ABCG2 (Homo sapiens): relations recorded in PhosphoSitePlus

ABCG2 has its phosphorylation controlled by PIM1 [PMID 18056989, 37887994].